MNXR111106: (2R)-O-phospho-3-sulfolactate sulfo-lyase

Reaction: (2R)-O-phospho-3-sulfolactate = H(+) + sulfite + phosphoenolpyruvate
Mass and charge balanced.
EC numbers: 4.4.1.19 (phosphosulfolactate synthase)

The same reaction in each source database:
- KEGG R07476 ((2R)-O-phospho-3-sulfolactate sulfo-lyase): (2R)-O-Phospho-3-sulfolactate <=> Sulfite + Phosphoenolpyruvate
- MetaCyc 4.4.1.19-RXN: (2R)-phospho-3-sulfolactate <= phosphoenolpyruvate + sulfite + H+
- Rhea 22784: (2R)-O-phospho-3-sulfolactate = phosphoenolpyruvate + sulfite + H(+)
- SABIO-RK 12645: Phosphoenolpyruvate + Sulfite = (2R)-2-Phospho-3-sulfolactate
- ModelSEED rxn07307 ((2R)-O-phospho-3-sulfolactate sulfo-lyase; (2R)-2-O-phospho-3-sulfolactate hydrogen-sulfite-lyase (phosphoenolpyruvate-forming); (2R)-phospho-3-sulfolactate synthase; R07476; phosphosulfolactate synthase): (2R)-Phosphosulfolactate = Phosphoenolpyruvate + Sulfite
- VMH PSLACL: (2R)-O-phospho-3-sulfolactic acid => h + Phosphoenolpyruvate + Sulfite
